Chromatin assembly factor 1 subunit A (gene CHAF1A, UniProt A6QLA6, BMDBP02571)

Organism: Bos taurus
Type: enzyme
Specific function: Core component of the CAF-1 complex, a complex thought to mediate chromatin assembly in DNA replication and DNA repair. Assembles histone octamers onto replicating DNA in vitro. CAF-1 performs the first step of the nucleosome assembly process, bringing newly synthesized histones H3 and H4 to replicating DNA; histones H2A/H2B can bind to this chromatin precursor subsequent to DNA replication to complete the histone octamer. CHAF1A binds to histones H3 and H4. It may play a role in heterochromatin maintenance in proliferating cells by bringing newly synthesized cbx proteins to heterochromatic DNA replication foci.

Associated metabolites:
24,25-Dihydroxyvitamin D

Pathways:
BTG Family Proteins and Cell Cycle Regulation (SMP0108205)